MNXR152290: UDP-glucose:phenol beta-D-glucosyltransferase

Reaction: UDP (MNXM1102128) + Phenyl beta-D-glucopyranoside (MNXM16055) + H(+) (MNXM1) = UDP-alpha-D-glucose (MNXM1364019) + phenol (MNXM320)
Mass and charge balanced.
Compounds:
- UDP (MNXM1102128; chebi:58223), C9H11N2O12P2, charge -3, SMILES O=C1C=CN([C@@H]2O[C@H](COP(=O)([O-])OP(=O)([O-])[O-])[C@@H](O)[C@H]2O)C(=O)N1
- Phenyl beta-D-glucopyranoside (MNXM16055; chebi:8083), C12H16O6, charge 0, SMILES OC[C@H]1O[C@@H](OC2=CC=CC=C2)[C@H](O)[C@@H](O)[C@@H]1O
- H(+) (MNXM1; mnx:PROTON), H, charge 1, SMILES [H+]
- UDP-alpha-D-glucose (MNXM1364019; chebi:58885), C15H22N2O17P2, charge -2, SMILES O=C1C=CN([C@@H]2O[C@H](COP(=O)([O-])OP(=O)([O-])O[C@H]3O[C@H](CO)[C@@H](O)[C@H](O)[C@H]3O)[C@@H](O)[C@H]2O)C(=O)N1
- phenol (MNXM320; chebi:15882), C6H6O, charge 0, SMILES OC1=CC=CC=C1
EC numbers: 2.4.1.35 (phenol beta-glucosyltransferase)

The same reaction in each source database:
- KEGG R01240 (UDP-glucose:phenol beta-D-glucosyltransferase): UDP-glucose + Phenol <=> UDP + Aryl beta-D-glucoside
- ModelSEED rxn00923 (UDP-glucose:phenol beta-D-glucosyltransferase; R01240; UDPglucose:phenol beta-D-glucosyltransferase): UDP-glucose + Phenol = UDP + Aryl beta-D-glucoside
